Amobam
KEGG compound C18449

Properties:
Formula: C4H8N2S4. 2NH3
Exact mass: 246.0101
Mol weight: 246.4408

Classification:
Pesticides > Pesticides > Fungicides > Dithiocarbamate fungicides

Cross-references:
CAS: 3566-10-7
PubChem: 124489123
ChEBI: 81754
